Pathway: chorismate biosynthesis
Organism: Methanoculleus marisnigri (strain ATCC 35101 / DSM 1498 / JR1)

Class: Metabolic intermediate biosynthesis

Member: 3-phosphoshikimate 1-carboxyvinyltransferase, gene aroA (Memar_1298), UniProt A3CV28, EC 2.5.1.19
  3-phosphoshikimate + phosphoenolpyruvate => 5-O-(1-carboxyvinyl)-3-phosphoshikimate + phosphate [RHEA:21256]
  Location: Cytoplasm
  Evidence for the pathway: by sequence model

Sub-pathway: chorismate from D-erythrose 4-phosphate and phosphoenolpyruvate
Step 3 of 7: 3-dehydroquinate dehydratase, gene aroD (Memar_1295), UniProt A3CV25, EC 4.2.1.10
  3-dehydroquinate = 3-dehydroshikimate + H2O [RHEA:21096]
  Evidence for the pathway: by sequence model
